Reaction: 1,2-Diacyl-sn-glycerol(16:0/14:0) (MNXM1091510) + CDP-ethanolamine (MNXM1103456) = Phosphatidylethanolamine(16:0/14:0) (MNXM1093845) + CMP (MNXM1103302)
Not balanced or not checked.

The same reaction in each source database:
- BiGG: CMP C9H12N3O8P + H+ + Phosphatidylethanolamine(16:0/14:0) = CDPethanolamine C11H19N4O11P2 + 1,2-Diacyl-sn-glycerol(16:0/14:0)

Names: CDP-ethanolamine: diacylglycerol ethanolamine phosphotransferase (16:0/14:0)

Source identifiers: BiGG ETHAPT_PALM_MYRS_c
MetaNetX MNXR156271
